N-acetyl-alpha-D-glucosaminyl-[heparan sulfate](n) (cpd43343) in ModelSEED biochemistry

Formed in:
- Acetyl-CoA + alpha-D-glucosaminyl-[heparan sulfate](n) <=> CoA + H+ + N-acetyl-alpha-D-glucosaminyl-[heparan sulfate](n) (rxn48955)
Consumed in:
- H2O + N-acetyl-alpha-D-glucosaminyl-[heparan sulfate](n) <=> Acetate + alpha-D-glucosaminyl-[heparan sulfate](n) (rxn56953)